3-O-Acetyl-11-Keto-Beta-Boswellic Acid Suppresses Colitis-Associated Colorectal Cancer by Inhibiting the NF-Kb Signaling Pathway and Remodeling Gut Microbiota
3-O-Acetyl-11-Keto-β-Boswellic Acid Suppresses Colitis-Associated Colorectal Cancer by Inhibiting the NF-Kb Signaling Pathway and Remodeling Gut Microbiota. Fang Xu, et al. Oncol Res. 2025;33(8). PMC12308244, F7

Proposed molecular mechanisms underlying the anti-colon cancer effects of AKBA. AKBA was shown to inhibit CRC progression through mechanisms including the alleviation of inflammation, reducing the activity of the NF-κB signaling pathway, and restoration of gut microbiota dysbiosis. The Figure was created with BioRender.com
